MNXR170564: reaction in the MetaNetX namespace

Reaction: holo-[(phenol)carboxyphthiodiolenone synthase] + 17-(4-hydroxyphenyl)heptadecanoyl-5'-AMP = 17-(4-hydroxyphenyl)heptadecanoyl-[(phenol)carboxyphthiodiolenone synthase] + AMP
Not balanced or not checked.
Compounds:
- holo-[(phenol)carboxyphthiodiolenone synthase] (MNXM1090853; rheaG:14271)
- 17-(4-hydroxyphenyl)heptadecanoyl-5'-AMP (MNXM162732; chebi:91234), C33H49N5O9P, charge -1, SMILES NC1=NC=NC2=C1N=CN2[C@@H]1O[C@H](COP(=O)([O-])OC(=O)CCCCCCCCCCCCCCCCC2=CC=C(O)C=C2)[C@@H](O)[C@H]1O
- 17-(4-hydroxyphenyl)heptadecanoyl-[(phenol)carboxyphthiodiolenone synthase] (MNXM1090854; rheaG:14272)
- AMP (MNXM728294; chebi:456215), C10H12N5O7P, charge -2, SMILES NC1=NC=NC2=C1N=CN2[C@@H]1O[C@H](COP(=O)([O-])[O-])[C@@H](O)[C@H]1O

The same reaction in each source database:
- Rhea 55724: 17-(4-hydroxyphenyl)heptadecanoyl-5'-AMP + holo-[(phenol)carboxyphthiodiolenone synthase] = 17-(4-hydroxyphenyl)heptadecanoyl-[(phenol)carboxyphthiodiolenone synthase] + AMP + H(+)
